Organism: Acidobacterium capsulatum (strain ATCC 51196 / DSM 11244 / BCRC 80197 / JCM 7670 / NBRC 15755 / NCIMB 13165 / 161)

Member: S-adenosylmethionine:tRNA ribosyltransferase-isomerase, gene queA (ACP_1739), UniProt C1F7K8, EC 2.4.99.17
  7-aminomethyl-7-carbaguanosine(34) in tRNA + S-adenosyl-L-methionine = epoxyqueuosine(34) in tRNA + adenine + L-methionine + 2 H(+) [RHEA:32155]
  Location: Cytoplasm
  Evidence for the pathway: by sequence model

Pathway: tRNA-queuosine biosynthesis (trna modification) in Acidobacterium capsulatum (strain ATCC 51196 / DSM 11244 / BCRC 80197 / JCM 7670 / NBRC 15755 / NCIMB 13165 / 161).
